Pimozide
organism not stated, Comparative Toxicogenomics Database, MeSH D010868

Interactions in context:
- Pimozide binds to and results in decreased activity of DRD2 protein (PMID 19958787)
